MNXR196216: reaction in the MetaNetX namespace

Reaction: Betanidin (MNXM1371737) + H2O (WATER) = leucodopachrome (MNXM2390) + betalamic acid (MNXM732452)
Mass and charge balanced.
Compounds:
- Betanidin (MNXM1371737; keggC:C08539), C18H16N2O8, charge 0, SMILES O=C(O)C1=C/C(=C/C=[N+]2/C3=CC(O)=C(O)C=C3C[C@H]2C(=O)[O-])C[C@@H](C(=O)O)N1
- H2O (WATER; mnx:WATER), H2O, charge 0, SMILES [H]O[H]
- leucodopachrome (MNXM2390; chebi:231766), C9H9NO4, charge 0, SMILES O=C([O-])[C@@H]1CC2=C(C=C(O)C(O)=C2)[NH2+]1
- betalamic acid (MNXM732452; chebi:27483), C9H9NO5, charge 0, SMILES O=C/C=C1/C=C(C(=O)O)N[C@H](C(=O)O)C1

The same reaction in each source database:
- KEGG R08821: 2-Carboxy-2,3-dihydro-5,6-dihydroxyindole + Betalamic acid <=> Betanidin + H2O
- MetaCyc RXN-8478: H+ + leucodopachrome + betalamate => betanidin + H2O
